Pathway figure: General biosynthesis pathway of Cannabis stilbenes
Paper: Exploring the Lesser-Known Bioactive Natural Products of Plant Species of the Genus Cannabis L.: Alkaloids, Phenolic Compounds, and Their Therapeutic Potential. Raphaël Boucher, et al. Plants (Basel). 2025 May;14(9). PMC12073235, F14
Automatic matches of the figure's words to Homo sapiens gene names (unchecked): STS

Caption: General biosynthesis pathway of Cannabis stilbenes. (A) Enzymatic reaction for the production of resveratrol. Arrow represents one biochemical reaction. STS, stilbene synthase. Stilbene synthase (2.3.1.95) produces resveratrol and CO2 from p-coumaroyl-CoA by subsequent addition of three malonyl-CoA molecules, and their cyclization, releasing four CO2 molecules. (B) Enzymatic reactions carried out in Cannabis for the production of stilbenes. DBR, double bond reductase. BBS, bibenzyl synthase. Note that the resulting structures of the oxidative coupling reactions (i.e., phenanthrenes and spiroindans) were conceived using the structure of dihydroresveratrol for simplicity. Double bond reductase (E.C. 1.3.1.117) produces dihydro-p-coumaroyl-CoA from p-coumaroyl-CoA and dihydrocaffeoyl-CoA from caffeoyl-CoA through NAD(P)H oxidation. BBS (E.C. 1.3.1.74) produces dihydroresveratrol from dihydro-p-coumaroyl-CoA and dihydropiceatannol from dihydrocaffeoyl-CoA, through addition and cyclization of three subsequent malonyl-CoA molecules, releasing four CO2 molecules. From dihydrostilbenes, different oxidative coupling reactions can take place, producing phenanthrenes (o-o coupling) and spiroindans (o-p and p-p coupling)
